enoyl-CoA hydratase
Rhea reaction RHEA:76647

Enzyme classification: EC 4.2.1.17, enoyl-CoA hydratase
Equation: (3S)-3-hydroxyadipyl-CoA = (E)-2,3-didehydroadipoyl-CoA + H2O
Left side:
- (3S)-3-hydroxyadipyl-CoA [(3S)-hydroxyadipyl-CoA(5−)]: CHEBI:132183; formula C27H39N7O20P3S, charge -5; SMILES CC(C)(COP(=O)([O-])OP(=O)([O-])OC[C@H]1O[C@@H](n2cnc3c(N)ncnc32)[C@H](O)[C@@H]1OP(=O)([O-])[O-])[C@@H](O)C(=O)NCCC(=O)NCCSC(=O)C[C@@H](O)CCC(=O)[O-]
Right side:
- (E)-2,3-didehydroadipoyl-CoA [(E)-2,3-didehydroadipoyl-CoA(5−)]: CHEBI:195329; formula C27H37N7O19P3S, charge -5; SMILES CC(C)(COP(=O)([O-])OP(=O)([O-])OC[C@H]1O[C@@H](n2cnc3c(N)ncnc32)[C@H](O)[C@@H]1OP(=O)([O-])[O-])[C@@H](O)C(=O)NCCC(=O)NCCSC(=O)/C=C/CCC(=O)[O-]
- H2O [water]: CHEBI:15377; formula H2O, charge 0; SMILES O
Reaction SMILES (left to right): CC(C)(COP(=O)([O-])OP(=O)([O-])OC[C@H]1O[C@@H](N2C=NC3=C2N=CN=C3N)[C@H](O)[C@@H]1OP(=O)([O-])[O-])[C@@H](O)C(=O)NCCC(=O)NCCSC(=O)C[C@@H](O)CCC(=O)[O-]>>CC(C)(COP(=O)([O-])OP(=O)([O-])OC[C@H]1O[C@@H](N2C=NC3=C(N)N=CN=C32)[C@H](O)[C@@H]1OP(=O)([O-])[O-])[C@@H](O)C(=O)NCCC(=O)NCCSC(=O)/C=C/CCC(=O)[O-].[H]O[H]
Status: approved, chemically balanced.
Gene Ontology function: GO:0018812 3-hydroxyacyl-CoA dehydratase activity
Cross-references: KEGG R06942; EcoCyc RXN-2425; MetaCyc RXN-2425
Specific form of: a (3S)-3-hydroxyacyl-CoA = a (2E)-enoyl-CoA + H2O (RHEA:16105)

Literature: PMID:22961985, PMID:36160191, PMID:20660314
